ZPR1 (SGD:S000003443)
GO-CAM causal activity model. Organism: Saccharomyces cerevisiae S288C.

Annotated activities:
- ZPR1 acts in G2/M transition of mitotic cell cycle [PMID 9852145]
- ZPR1 has zinc ion binding [PMID 30358795]
Other statements:
- ZPR1 (located in cytoplasm) [PMID 9852145]
- ZPR1 (located in nucleus) [PMID 9852145]